# compound 23 [PMID: 35816678]
Type: synthetic organic

Targets:
1. protein kinase C delta [PRKCD] (inhibitor, inhibition; pIC50 7.2; human; PMID 35816678)
2. Rho associated coiled-coil containing protein kinase 2 [ROCK2] (inhibitor, inhibition, selective; pIC50 8.5; human; PMID 35816678)
3. ribosomal protein S6 kinase A4 [RPS6KA4] (inhibitor, inhibition; pIC50 7.1; human; PMID 35816678)
4. ribosomal protein S6 kinase A5 [RPS6KA5] (inhibitor, inhibition; pIC50 6.8; human; PMID 35816678)